Pathway figure: Programmed cell death in stem cell-based therapy: Mechanisms and clinical applications
Paper: Programmed cell death in stem cell-based therapy: Mechanisms and clinical applications. Xi-Min Hu, et al. World J Stem Cells. 2021 May 26;13(5):386-415. PMC8176847, F1
Text mining of the figure suggests these Homo sapiens genes: MDM2, BAX, CASP3, CASP9, XIAP, HTRA2

Caption: Mechanisms of intrinsic apoptotic pathways in stem cells. Cell stress from various damage causes a rapid response leading to apoptosis via BH3-only activator (Way I) or active Bax directly from the Golgi (Way II) to the mitochondria, which subsequently induces a co-pathway [MOMP, cytochrome C (cyt C) releasing, etc.]. I: Stress inducers, such as DNA damage could stabilize and activate p53, which leads to p53 nuclear translocation. Subsequently, p53 exerts an impact on transcription of apoptotic genes via DNA-binding activity and its transcriptional activity (e.g., PUMA, NOXA, and Bax); II: Bax, which is monomeric in the cytoplasm, could be activated via stabilized p53 and active-Bax translocates from the Golgi to the mitochondrion. Once instigated with the apoptotic signals, active-Bax could lead to the alteration of MOMP, which undergoes dimerization and transfers to the OMM, so that relevant proteins (such as cyt C) are released into the cytosol usually confined in the intermembrane space. The released cyt C is involved in apoptosome formation via binding to the cytosolic Apaf-1. This complex recruits and activates initiator pro-casp-9, and then act-casp-9 activates downstream executor casp-3/-6/-7, leading to apoptotic cell death. In the cytoplasm, IAP antagonists (e.g., SMAC, ARTS, and HTRA2) could bind and suppress XIAP, causing the activation of casp-9 for the apoptotic pathway. The T-shaped lines indicate inhibitory interactions involved in this pathway, while the solid arrows indicate activating interactions. Bax: Apoptosis regulator Bcl-2 associated X protein; OMM: Outer membrane permeabilization; MOMP: Mitochondrial outer membrane permeabilization, cyt C: Cytochrome C; PUMA: p53 upregulated modulator of apoptosis, NOXA: Pro-apoptotic BH3-only protein, also known as PMAIP1, phorbol-12-myristate-13-acetate-induced protein 1; Apaf-1: Apoptosis protease activating factor-1; IAP: Inhibitor of apoptosis; SMAC: Second mitochondria-derived activator of caspase; ARTS: Apoptosis-related protein in the transforming growth factor-β signaling pathway; HTRA2: High-temperature-required protein A2.
